Organism: Homo sapiens
EC: 2.7.12.2
Location: Nucleus; Cytoplasm
General function: Involved in protein kinase activity
Specific function: Stress activated, dual specificity kinase that activates the JUN kinases MAPK8/JNK1, MAPK9/JNK2 and MAPK10/JNK3
Domains: Pkinase (PF00069)

Pathways:
Fc Epsilon Receptor I Signaling in Mast Cells (SMP00358); Intracellular Signalling Through Adenosine Receptor A2a and Adenosine (SMP00320); Intracellular Signalling Through Adenosine Receptor A2b and Adenosine (SMP00321)

Associated metabolites:
Magnesium; Adenosine triphosphate; ADP

Gene Ontology:
Function: binding; protein serine/threonine kinase activity; protein kinase activity; atp binding; adenyl ribonucleotide binding; purine nucleoside binding; nucleoside binding; adenyl nucleotide binding; kinase activity; transferase activity, transferring phosphorus-containing groups; catalytic activity; transferase activity
Process: phosphorylation; metabolic process; protein amino acid phosphorylation; phosphate metabolic process; phosphorus metabolic process; cellular metabolic process

References:
PMID 14702039, PMID 15489334, PMID 19413330, PMID 17344846, PMID 11104681, PMID 9372971, PMID 9312068, PMID 9535930, PMID 16442502, PMID 9207092

Protein: Dual specificity mitogen-activated protein kinase kinase 7 (gene MAP2K7, UniProt O14733, HMDBP08761, locus 19p13.3-p13.2); also called JNK kinase 2, JNK-activating kinase 2, JNKK 2, MAP kinase kinase 7, MAPK/ERK kinase 7, MAPKK 7, MEK 7, c-Jun N-terminal kinase kinase 2